PARD3
Organism: Homo sapiens

Complexes listed under this subunit:
- INSC-LGN-PAR3 complex: GPSM2, INSC, PARD3 [CORUM; PMID 16458856]
- Par-3-p75NTR complex: NGFR, PARD3, PARD3B [Compleat; PMID 17082460]
- PAR3-PAR6-PALS1 complex: PALS1, PARD3, PARD6A [CORUM, Compleat; PMID 12545177]
- PLCB1-PARD3-PARD6A complex: PARD3, PARD6A, PLCB1 [CORUM, Compleat; PMID 15782111]
- PLCB3-PARD3-PARD6A complex: PLCB3, PARD3, PARD6A [CORUM, Compleat; PMID 15782111]
- PAR3-PATJ-PALS1 complex: MPDZ, PALS1, PATJ, PARD3, PARD3B [Compleat; PMID 12545177]
- PAR-3-VE-cadherin complex, endothelial: CDH5, PARD3, PARD3B [Compleat; PMID 17057644]
- CDC42-Par6c-Par3-Prkcz complex: PRKCZ, PARD3, PARD3B, PARD6A [Compleat; PMID 10934474]
- PAR-6-PAR-3-VE-cadherin complex, endothelial: CDH5, PARD3, PARD6A [CORUM; PMID 17057644]
- HOOK2-PAR3-Par6alpha-PKCiota complex: PRKCI, PARD3, HOOK2, PARD6A [CORUM; PMID 27624926]
- RICH1-PAR3-aPKC polarity complex: PRKCI, ARHGAP17, PARD3 [CORUM, Compleat; PMID 16678097]
- KIF3A/B-PAR-3-aPKC-PAR-6 complex: KIF3B, PRKCI, PARD3, PARD6A, KIF3A [CORUM; PMID 15048131]
- Tiam1-Par-3-aPKC-zeta complex: PRKCZ, TIAM1, TIAM2, PARD3, PARD3B [Compleat; PMID 16186252]
- PAR-6-aPKC-PAR-3 complex: PRKCI, PARD3, PARD3B, PARD6G, PARD6B, PARD6A [Compleat; PMID 11257119]
- PAR-6-PAR-3-VE-cadherin complex, endothelial: CDH5, PARD3, PARD6G, PARD6A [Compleat; PMID 17057644]
- aPKC-PAR-6-PAR-3 cell polarity complex: PRKCI, PARD3, PARD3B, PARD6G, PARD6B [Compleat; PMID 16638806]
- KIF3A/B-PAR-3-aPKC-PAR-6 complex: KIF3B, PRKCI, PARD3, PARD6B, PARD6A, KIF3A [Compleat; PMID 15048131]
- PAR cell polarity complex, PARD6B-PRKCZ variant: PRKCZ, PARD3, PARD6B [ComplexPortal; PMID 18005931, 14755292]
- PAR cell polarity complex, PARD6A-PRKCZ variant: PRKCZ, PARD3, PARD6A [ComplexPortal; PMID 18005931, 14755292]
- PAR cell polarity complex, PARD6A-PRKCI variant: PRKCI, PARD3, PARD6A [ComplexPortal; PMID 18005931, 14755292]
- PAR cell polarity complex, PARD6G-PRKCI variant: PRKCI, PARD3, PARD6G [ComplexPortal; PMID 18005931, 14755292]
- PAR cell polarity complex, PARD6G-PRKCZ variant: PRKCZ, PARD3, PARD6G [ComplexPortal; PMID 18005931, 14755292]
- PAR-3-PAR-6B-PRKCI complex: PRKCI, PARD3, PARD6B [CORUM, Compleat, ComplexPortal; PMID 18005931, 12725730, 14755292]